Pathway: L-isoleucine biosynthesis
Organism: Saccharolobus islandicus (strain Y.N.15.51 / Yellowstone #2) (Sulfolobus islandicus)

Class: Amino-acid biosynthesis

Sub-pathway: L-isoleucine from 2-oxobutanoate
Step 2 of 4: Ketol-acid reductoisomerase (NADP(+)), gene ilvC (YN1551_1277), UniProt C3NGW2, EC 1.1.1.86
  (2R)-2,3-dihydroxy-3-methylbutanoate + NADP(+) = (2S)-2-acetolactate + NADPH + H(+) [RHEA:22068]
  (2R,3R)-2,3-dihydroxy-3-methylpentanoate + NADP(+) = (S)-2-ethyl-2-hydroxy-3-oxobutanoate + NADPH + H(+) [RHEA:13493]
  Cofactors: Mg(2+)
  Function: Involved in the biosynthesis of branched-chain amino acids (BCAA). Catalyzes an alkyl-migration followed by a ketol-acid reduction of (S)-2-acetolactate (S2AL) to yield (R)-2,3-dihydroxy-isovalerate. In the isomerase reaction, S2AL is rearranged via a Mg-dependent methyl migration to produce 3-hydroxy-3-methyl-2-ketobutyrate (HMKB). In the reductase reaction, this 2-ketoacid undergoes a metal-dependent reduction by NADPH to yield (R)-2,3-dihydroxy-isovalerate.
  Evidence for the pathway: by sequence model
Step 3 of 4: Dihydroxy-acid dehydratase, gene ilvD (YN1551_0517), UniProt C3NLR8, EC 4.2.1.9
  (2R)-2,3-dihydroxy-3-methylbutanoate => 3-methyl-2-oxobutanoate + H2O [RHEA:24809]
  (2R,3R)-2,3-dihydroxy-3-methylpentanoate => (S)-3-methyl-2-oxopentanoate + H2O [RHEA:27694]
  Cofactors: [2Fe-2S] cluster, Mg(2+)
  Evidence for the pathway: by sequence model
